MNXR176809: RXN-4320.c

Reaction: malonyl-CoA (MNXM1106093) + ATP (MNXM3) + Trifolirhizin (MNXM733493) + H2O (WATER) = diphosphate (MNXM11) + (-)-Maackiain-3-O-glucosyl-6''-O-malonate (MNXM5350) + CoA (MNXM727276) + AMP (MNXM728294)
Mass and charge balanced.
Compounds:
- malonyl-CoA (MNXM1106093; chebi:57384), C24H33N7O19P3S, charge -5, SMILES CC(C)(COP(=O)([O-])OP(=O)([O-])OC[C@H]1O[C@@H](N2C=NC3=C2N=CN=C3N)[C@H](O)[C@@H]1OP(=O)([O-])[O-])[C@@H](O)C(=O)NCCC(=O)NCCSC(=O)CC(=O)[O-]
- ATP (MNXM3; chebi:30616), C10H12N5O13P3, charge -4, SMILES NC1=NC=NC2=C1N=CN2[C@@H]1O[C@H](COP(=O)([O-])OP(=O)([O-])OP(=O)([O-])[O-])[C@@H](O)[C@H]1O
- Trifolirhizin (MNXM733493; chebi:9714), C22H22O10, charge 0, SMILES OC[C@H]1O[C@@H](OC2=CC3=C(C=C2)[C@@H]2OC4=CC5=C(C=C4[C@@H]2CO3)OCO5)[C@H](O)[C@@H](O)[C@@H]1O
- H2O (WATER; mnx:WATER), H2O, charge 0, SMILES [H]O[H]
- diphosphate (MNXM11; chebi:33019), HO7P2, charge -3, SMILES [H]OP(=O)([O-])OP(=O)([O-])[O-]
- (-)-Maackiain-3-O-glucosyl-6''-O-malonate (MNXM5350; chebi:80396), C25H24O13, charge 0, SMILES O=C(O)CC(=O)OC[C@H]1O[C@@H](OC2=CC=C3C(=C2)OC[C@H]2C4=C(C=C5OCOC5=C4)O[C@@H]32)[C@H](O)[C@@H](O)[C@@H]1O
- CoA (MNXM727276; chebi:57287), C21H32N7O16P3S, charge -4, SMILES CC(C)(COP(=O)([O-])OP(=O)([O-])OC[C@H]1O[C@@H](N2C=NC3=C2N=CN=C3N)[C@H](O)[C@@H]1OP(=O)([O-])[O-])[C@@H](O)C(=O)NCCC(=O)NCCS
- AMP (MNXM728294; chebi:456215), C10H12N5O7P, charge -2, SMILES NC1=NC=NC2=C1N=CN2[C@@H]1O[C@H](COP(=O)([O-])[O-])[C@@H](O)[C@H]1O
EC numbers: 2.3.1.115 (isoflavone-7-O-beta-glucoside 6''-O-malonyltransferase)

The same reaction in each source database:
- ModelSEED rxn23929 (RXN-4320.c): H2O + ATP + Malonyl-CoA + Trifolirhizin = CoA + PPi + AMP + 2 H+ + (-)-maackiain-3-O-glucoside-6''-malonate
